Lipoprotein biosynthesis (diacylglyceryl transfer) in Bacillus thuringiensis subsp. konkukian (strain 97-27)

Class: Protein modification

Member: Phosphatidylglycerol--prolipoprotein diacylglyceryl transferase, gene lgt (BT9727_4840), UniProt Q6HBC7, EC 2.5.1.145
  L-cysteinyl-[prolipoprotein] + a 1,2-diacyl-sn-glycero-3-phospho-(1'-sn-glycerol) = an S-1,2-diacyl-sn-glyceryl-L-cysteinyl-[prolipoprotein] + sn-glycerol 1-phosphate + H(+) [RHEA:56712]
  Location: Cell membrane; Multi-pass membrane protein
  Evidence for the pathway: by sequence model
